EC 3.2.1.18: exo-alpha-sialidase (BRENDA) (part 15 of 21)
Reaction: colominic acid + H2O = sialic acid + lactose

Post-translational modification:
- glycoprotein; unidentified influenza virus, Homo sapiens, Arthrobacter sialophilus, Arthrobacter sp., Trypanosoma evansi, Trypanosoma vivax, Mumps orthorubulavirus, influenza A virus, influenza A virus H5N1, influenza A virus H1N1, Porcine orthorubulavirus [Arora 1986, Colman 1985, Verheuen 1987, Wang 1977, Wang 1978, Hiraiwa 1991, Nok 2003b, Buratai 2006, Santos-Lopez 2009, Wu 2010, Bonardi 2014a, Prevato 2015, Cuevas-Romero 2016]
- glycoprotein (N-glycosylated recombinant enzyme); Human respirovirus 1 [Wang 2001]
- glycoprotein (deglycosylation of monomer, dimer or tetramer with PNGase F results in molecular masses of 48000 Da. Glycosylation of tetramer is different from monomer and dimer); influenza A virus [Wu 2009]
- glycoprotein (glycosylation pattern of insertion mutant 09N1); influenza A virus [Wu 2010]
- glycoprotein (nine potential N-glycosylation sites); Trypanosoma congolense [Kim 2011]
- glycoprotein (one potential N-linked glycosylation site); Homo sapiens [Li 2011a]
- glycoprotein (the N-linked glycan at residue N173 may mask a second receptor-binding site); Human respirovirus 3 [Alymova 2008]
- glycoprotein (the enzyme contains potential N-glycosylation sites, e.g. a one low scoring Nglycosylation site at Asn 215); Aspergillus fumigatus [Warwas 2010]
- glycoprotein (treatment of recombinant N1 head domain with glycopeptidase F generates a 45000 Da product); unidentified influenza virus [Yongkiettrakul 2009]

Variants:
- a mutant strain, with cysteine residue of the active site being exchanged for other amino acids, is insensitive to inhibition by mercury ions; Clostridium perfringens [Abrashev 2000]
- amino acids R180, D204, E264, Y268, Y303, E407, R422, R512, Y540, E551 constitute the neuraminidase active site and directly interact with sialic acid; Mumps orthorubulavirus [Santos-Lopez 2009]
- construction of a soluble truncation mutant, amino acid residues 137-575, lacking the N-terminal hydrophobic membrane anchoring region, mutant shows increased sensitivity to inhibition by DANA; Human respirovirus 1 [Wang 2001]
- construction of highly infectious laryngotracheitis virus expressing H5 hemagglutinin and N1 neuraminidase for ocular immunization of chickens; unidentified influenza virus [Pavlova 2009]
- construction of insertion mutant enzyme by deleting the 20-aa segment, residues 49-68, from the stalk region of 2009H1N1 neuraminidase, and inserting this segment, designated 09s60, into the stalk region of H5N1 neuraminidase; influenza A virus [Wu 2010]
- engineering of an enzymatically deficient mutant trans-sialidase containing the catalytic domain without the immunodominant shed acute phase antigen repeats SAPA. Mice vaccinated with the mutant trans-sialidase are highly protected against Trypanosoma cruzi infection; Trypanosoma cruzi [Fontanella 2008]
- fusion of gene encoding the neuraminidase N1 head domain residues 63-449 with the Saccharomyces cerevisiae alpha-factor secretion signal and expression in Pichia pastoris. Recombinant product is a soluble protein with similar kinetic characteristics as wild-type; unidentified influenza virus [Yongkiettrakul 2009]
- in macrophages from isoform Neu1 deficient mice, a model for sialidosis, oversialylated lysosomal membrane protein Lamp-1 enhances lysosomal exocytosis. Silencing of Lamp-1 reverts this phenotype by interfering with the docking of lysosomes at the plasma membrane. In Neu1-/- mice the excessive exocytosis of serine proteases in the bone niche leads to inactivation of extracellular serpins, premature degradation of VCAM-1, and loss of bone marrow retention; Mus musculus [Yogalingam 2008]
- in neuraminidase NanA deletion mutant, NanB can partially support the growth of pneumococci on glycoconjugates; Streptococcus pneumoniae [Burnaugh 2008]
- insertional inactivation of nanH results in a mutant, which is not deficient in sialidase production, but exhibits reduced activity; Pasteurella multocida [Mizan 2000]
- insertional inactivation of nanH, encoding the second sialidase of the organism, results in a mutant, which is not deficient in sialidase production, but exhibits reduced activity; Pasteurella multocida [Mizan 2000]
- introduction of 7 surface mutations does not alter the enzymes' activities but facilitate crystallization; Trypanosoma cruzi [Amaya 2004]
- mutations of residues expected to interact directly with the sialic acid N5-acetyl (A160, M87, I105) and C7-C9 glycerol side-chain (E113, Y179, Y181) reduce enzymatic activity. Truncations at the N- or C-terminus of more than 10 residues abolish enzyme activity; Homo sapiens [Albohy 2010]
- neuramindase-1 deficiency in mice results in a tight-skin phenotype. Normal septation of Neu-1 null mice does not occur in neonatal mice, resulting in enlarged alveoli that are maintained in adults. Elastin fibers develop abnormally and elastin, fibrillin-1, fibrillin-2, and fibrillin-5 show overlapping distributions. Myofibroblasts distribute randomly around the alveolar walls. Concentration of elastin is significantly reduced in the aorta of mutant mice; Mus musculus [Starcher 2008]
- purified truncated NanH protein devoid of its signal sequence as a mature enzyme fused with the 6-His tag at the N-terminal region can cleave alpha-2,3- and alpah-2,6-linked sialic acid from sialic acid-containing substrates and is able to catalyse the transfer of sialic acid using several sialoconjugates as donor; Corynebacterium diphtheriae [Kim 2010]
- replacement of the F protein of parainfluenza virus 5 major domains, M1, M2, M3, and M4, and five minor domains, A to E, in the middle region of the PIV5 F protein with the simian virus 41, SV41, F counterparts individually or in combination. A chimera designated M(1+2), which harbored SV41 F-derived domains M1 and M2, mediates cell-cell fusion with the coexpressed SV41 hemagglutinin-neuraminidase protein, suggesting that these domains are involved in determining the hemagglutinin-neuraminidase protein specificity. Another chimera which harbors the SV41 F-derived domain B in addition to domains M1 and M2 shows increased specificity for the SV41 hemagglutinin-neuraminidase protein compared to that of M(1+2), although it is capable of mediating cell-cell fusion by itself; Mammalian orthorubulavirus 5 [Tsurudome 2011]
- study on the effects of single-point amino acid substitutions on the structure and function of neuraminidase proteins. The rate of tolerant random one amino acid substitutions is 47%. Rates of tolerant substitutions for the stalk and for the surface and inner portion are 79%, 54%, and 19%, respectively. The ratio of mutations with which the enzyme loses neuraminidase activity, but is transported to the cell surface, decreases in proportion to the distance from the structural center of enzyme active site; influenza A virus [Yano 2008]
- subcloning of a 56500 Da domain that retains full enzymatic activity; Streptococcus pneumoniae [Xu 2008]
- subcloning of carbohydrate-binding module CBM40 of sialidase, showing high affinity for sialic acid and specificity to alpha(2,3), alpha(2,6), and alpha(2,8)-linked sialosides. Creation of polypeptides containing up to four CBM40 modules in tandem show increased affinities compared with the single module molecule. Variation in linker length has little effect on affinity; Vibrio cholerae serotype O1 [Connaris 2009]
- A160G (site-directed mutagenesis, the mutant shows slightly reduced activity compared to the wild-type enzyme); Homo sapiens [Albohy 2010]
- A160G/M87G/I105G (site-directed mutagenesis, inactive mutant); Homo sapiens [Albohy 2010]
- A284T (the mutation decreases enzymatic activity); influenza A virus H5N1 [Du 2018]
- D198N (neuraminidase activity is 10% of wild-type value. IC50 for zanamivir is 5fold higher than wild-type value. IC50 for oseltamivir is 5.5fold higher than wild-type value); influenza A virus [Richard 2008]
- D198N (the mutation moderately affects the susceptibility to neuraminidase inhibitors); influenza A virus [Baek 2015]
- D198N/H274Y (the mutation confers reduced inhibition to zanamivir, oseltamivir, and peramivir); influenza A virus [Baek 2015]
- D198N/R152K (inactive); influenza A virus [Baek 2015]
- D198N/R292K (inactive); influenza A virus [Baek 2015]
- D199E (the mutant shows increased enzyme activity compared to the wild type enzyme); influenza A virus H1N1 [Lloren 2019]
- D234N (the mutation results in significantly lower levels of sialidase activity (25%) compared to the wild type and is associated with sialosis); Homo sapiens [Bonardi 2014a]
- D46A (inactive); Homo sapiens [Mozzi 2012]
- D50S (site-directed mutagenesis, the mutant shows reduced activity compared to the wild-type enzyme); Homo sapiens [Albohy 2010]
- D59A (catalytic acid/base residue mutation, crystal structure determination, altered catalytic mechanism and enzyme-substrate structure compared to the wild-type enzyme, respectively); Trypanosoma cruzi [Amaya 2004]
- D59A (replacement of putative acid/base catalyst, demonstration of the half-reaction with formation of sialyl-enzyme intermediate. Activity is restored by addition of azide and a sialyl azide product is formed); Trypanosoma cruzi [Damager 2008]
- D79A (inactive); Pseudomonas aeruginosa [Hsiao 2009]
- D79V/S366N (mutation isolated in influenza virus subtype H3N1); unidentified influenza virus [Shtyrya 2009]
- D84A (the mutation significantly lowers the activity of the enzyme, but this mutant remains a retaining glycosidase); Aspergillus fumigatus [Yeung 2013]
- E113A (site-directed mutagenesis, inactive mutant); Homo sapiens [Albohy 2010]
- E119A (the mutation confers reduced inhibition to zanamivir); influenza A virus [Baek 2015]
- E119A/D198N (inactive); influenza A virus [Baek 2015]
- E119A/H274Y (the mutation confers reduced inhibition to zanamivir, oseltamivir, and peramivir); influenza A virus [Baek 2015]
- E119A/R152K (inactive); influenza A virus [Baek 2015]
- E119A/R292K (inactive); influenza A virus [Baek 2015]
- E119D (neuraminidase activity is 1.3% of wild-type value); influenza A virus [Richard 2008]
- E119D (the mutation confers reduced inhibition by oseltamivir (a 95-fold increase in the 50% inhibitory concentration) and highly reduced inhibition by zanamivir, peramivir. and laninamivir (2660fold, 460fold, and 651fold increases in the 50% inhibitory concentration, respectively)); influenza A virus H1N1 [Lloren 2019]
- E119D (the mutation confers reduced inhibition to zanamivir, oseltamivir, and peramivir); influenza A virus [Baek 2015]
- E119D/D198N (inactive); influenza A virus [Baek 2015]
- E119D/H274Y (the mutation confers reduced inhibition to zanamivir, oseltamivir, and peramivir); influenza A virus [Baek 2015]
- E119D/R152K (inactive); influenza A virus [Baek 2015]
- E119D/R292K (inactive); influenza A virus [Baek 2015]
- E119G (the mutation confers mainly reduced to highly reduced inhibition by zanamivir, peramivir, and laninamivir, but remains susceptible to oseltamivir); influenza A virus H1N1 [Lloren 2019]
- E119G (the mutation confers reduced inhibition to zanamivir); influenza A virus [Baek 2015]
- E119G/D198N (inactive); influenza A virus [Baek 2015]
- E119G/H274Y (the mutation confers reduced inhibition to zanamivir, oseltamivir, and peramivir); influenza A virus [Baek 2015]
- E119G/R152K (inactive); influenza A virus [Baek 2015]
- E119G/R292K (inactive); influenza A virus [Baek 2015]
- E218A (inactive); Homo sapiens [Mozzi 2012]
- E218Q (inactive); Homo sapiens [Mozzi 2012]
- E225S (site-directed mutagenesis, almost inactive mutant); Homo sapiens [Albohy 2010]
- E227G (mutation results in an impairment of growth of the concerned virus); influenza A virus [Richard 2008]
- E245G (neuraminidase activity is 73% of wild-type value. IC50 for zanamivir is 2.9fold higher than wild-type value. IC50 for oseltamivir is 2.3fold higher than wild-type value); influenza A virus [Richard 2008]
- E258D (site-directed mutagenesis, mutation of a catalytic residue, highly reduced sialidase activity, slightly reduced HA activity, mutant shows reduced fusion promotion activity); Avian orthoavulavirus 1 [Ferreira 2004]
- E277G (mutation results in an impairment of growth of the concerned virus); influenza A virus [Richard 2008]
- E335K (the mutation is associated with neurovirulence of Urabe AM9 mumps virus vaccine); Mumps orthorubulavirus [Santos-Lopez 2009]
- E347K (the mutation affects the reactivity of polyclonal serum to the variant strain); Avian orthoavulavirus 1 [Hu 2010]
- E51D (site-directed mutagenesis, the mutant shows reduced activity compared to the wild-type enzyme); Homo sapiens [Albohy 2010]
- E51S (site-directed mutagenesis, the mutant shows increased activity compared to the wild-type enzyme); Homo sapiens [Albohy 2010]
- E581A (the mutation results in complete loss of sialidase activity); Escherichia phage K1F [Morley 2009]
- E83G (mutation isolated in influenza virus subtype H3N2); unidentified influenza virus [Shtyrya 2009]
- G140R (the mutation is associated with reduced susceptibility to neuraminidase inhibitors); influenza B virus [Fujisaki 2013]
- G162A (site-directed mutagenesis, the mutant shows highly reduced activity compared to the wild-type enzyme); Homo sapiens [Albohy 2010]
- G413A (site-directed mutagenesis, activity and localization in the cell similar to the wild-type enzyme); Homo sapiens [Lukong 2001]
- G419STOP (site-directed mutagenesis, the C-terminal 10-residue truncation leads to an increase in activity compared to the wild-type enzyme); Homo sapiens [Albohy 2010]
- H155Y (the mutation decreases enzymatic activity); influenza A virus H5N1 [Du 2018]
- H274Y (mutant isolated from patient infected with H5N1. Ratio Ki mutant/Ki wild-type for inhibition by oseltamivir is 265, for inhibition by zanamivir is 1.9, respectively); unidentified influenza virus [Collins 2008]
- H274Y (mutant resistant to oseltamivir, used for design of multi-binding-site inhibitors); influenza A virus [Garcia-Sosa 2008]
- H274Y (neuraminidase activity is 104% of wild-type value. IC50 for zanamivir is 3.2fold higher than wild-type value. IC50 for oseltamivir is 9.4fold higher than wild-type value); influenza A virus [Richard 2008]
- H274Y (the mutation confers highly reduced inhibition to oseltamivir (1131.4fold increase in IC50 values compared to the wild type) and reduced inhibition to peramivir by 50.6fold); influenza A virus [Baek 2015]
- H274Y (the mutation confers resistance to oseltamivir, the viral fitness of the A/Brisbane/59/2007-like H274Y variant is not impaired); Influenza A virus (A/Brisbane/59/2007(H1N1)) [Baz 2010]
- H275Y (the major oseltamivir resistance mutation H275Y causes a significant decrease in the enzyme's ability to bind oseltamivir); influenza A virus H1N1 [Pokorna 2018]
- H275Y/I223V (the mutations result in extreme impairment of oseltamivir's inhibition potency); influenza A virus H1N1 [Pokorna 2018]
- H275Y/S247N (the mutations result in extreme impairment of oseltamivir's inhibition potency); influenza A virus H1N1 [Pokorna 2018]
- H277F (site-directed mutagenesis, the mutant shows increased activity compared to the wild-type enzyme); Homo sapiens [Albohy 2010]
- I105G (site-directed mutagenesis, the mutant shows highly reduced activity compared to the wild-type enzyme); Homo sapiens [Albohy 2010]
- I192M (naturally occuring mutant with a single nucleotide mutation T-A at position 576, isolation of a NDV variant with highly increased fusogenic activity in vitro and decreased haemagglutinating activity, as compared with the wild-type parental strain, phenotype of the virus in cell cultures, embryonated chicken eggs and day-old chickens, overview); Avian orthoavulavirus 1 [Estevez 2011]
- I222L (neuraminidase activity is 82% of wild-type value. IC50 for zanamivir is 5.1fold higher than wild-type value. IC50 for oseltamivir is 18fold higher than wild-type value); influenza A virus [Richard 2008]
- I223V (the substitution alone confers only a moderate reduction in oseltamivir affinity); influenza A virus H1N1 [Pokorna 2018]
- I321V (the mutant shows normal inhibition by zanamivir, peramivir, laninamivir and oseltamivir compared to the wild type enzyme); influenza A virus H1N1 [Lloren 2019]
- I400M (the mutation decreases enzymatic activity); influenza A virus H5N1 [Du 2018]
- I407STOP (site-directed mutagenesis, almost inactive mutant); Homo sapiens [Albohy 2010]
- K432E (the mutant shows normal inhibition by zanamivir, peramivir, laninamivir and oseltamivir compared to the wild type enzyme); influenza A virus H1N1 [Lloren 2019]
- K432E (the mutation decreases enzymatic activity); influenza A virus H5N1 [Du 2018]
- K45A (the mutant shows about 3fold increased activity towards 4-methylumbelliferyl-alpha-D-N-acetylneuraminic acid compared to the wild type); Homo sapiens [Mozzi 2012]
- L206I (mutation isolated in influenza virus subtype H4N1); unidentified influenza virus [Shtyrya 2009]
- L408STOP (site-directed mutagenesis, the large deletion leads to inactivation of the mutant); Homo sapiens [Albohy 2010]
- L415A (site-directed mutagenesis, 30-50% reduced activity compared to the wild-type enzyme, no internalization due to impaired endocytosis, location in the plasma membrane and the cytosol); Homo sapiens [Lukong 2001]
- M257I (the mutation decreases enzymatic activity); influenza A virus H5N1 [Du 2018]
- M87G (site-directed mutagenesis, the mutant shows highly reduced activity compared to the wild-type enzyme); Homo sapiens [Albohy 2010]
- M87G/I105G (site-directed mutagenesis, inactive mutant); Homo sapiens [Albohy 2010]
- N146K/A272V/Del245-248 (revertant constructed from mutant N146K/S219T/A272V/Del245-248 for analysis of resistance to oseltamivir); influenza A virus [Abed 2009]
- N146K/S219T/A272V (revertant constructed from mutant N146K/S219T/A272V/Del245-248 for analysis of resistance to oseltamivir); influenza A virus [Abed 2009]
- N146K/S219T/A272V/Del245-248 (mutant isolated from an oseltamivir-resistant virus from an immunocompromised child. The deletion is the sole change responsible for resistance); influenza A virus [Abed 2009]
- N146K/S219T/Del245-248 (revertant constructed from mutant N146K/S219T/A272V/Del245-248 for analysis of resistance to oseltamivir); influenza A virus [Abed 2009]
- N173S (mutant sensitive to 4-azido-5-isobutyrylamino-2,3-didehydro-2,3,4,5-tetradeoxy-d-glycero-d-galacto-2-nonulopyranosic acid in neuraminidase inhibition assays but more than 10000fold less sensitive to the compound in hemagglutination inhibition tests than a recombinant Sendai virus whose hemagglutinin-neuraminidase is replaced with that of human parainfluenza virus-1. Its susceptibility to 4-azido-5-isobutyrylamino-2,3-didehydro-2,3,4,5-tetradeoxy-d-glycero-d-galacto-2-nonulopyranosic acid in plaque reduction assays is reduced fivefold and does not differ from that of recombinant Sendai virus whose hemagglutinin-neuraminidase was replaced with that of human parainfluenza virus-1 in mice. The N173S mutant fails to be efficiently eluted from erythrocytes and released from cells. It demonstrates reduced growth in cell culture and superior growth in mice. Rresults are consistent with the loss of the N-linked glycan at residue 173 in the mutant. Study suggests that the N-linked glycan at residue 173 masks a second receptor-binding site); Human respirovirus 3 [Alymova 2008]
- N200S (the mutant shows normal inhibition by zanamivir, peramivir, laninamivir and oseltamivir compared to the wild type enzyme); influenza A virus H1N1 [Lloren 2019]
- N248D (the mutant shows normal inhibition by zanamivir, peramivir, laninamivir and oseltamivir compared to the wild type enzyme); influenza A virus H1N1 [Lloren 2019]
- N270K (the mutant shows normal inhibition by zanamivir, peramivir, laninamivir and oseltamivir compared to the wild type enzyme); influenza A virus H1N1 [Lloren 2019]
- N294D (neuraminidase activity is 74% of wild-type value. IC50 for zanamivir is 2.4fold higher than wild-type value. IC50 for oseltamivir is 2.3fold higher than wild-type value); influenza A virus [Richard 2008]
- N294S (mutant isolated from patient infected with H5N1. Ratio Ki mutant/Ki wild-type for inhibition by oseltamivir is 81, for inhibition by zanamivir is 7.2, respectively); unidentified influenza virus [Collins 2008]
- N294S (the mutation confers reduced inhibition to oseltamivir (63.6fold increase in IC50 compared to the wild type)); influenza A virus [Baek 2015]
- N294S/H274Y (inactive); influenza A virus [Baek 2015]
- N369H (the mutation increases enzymatic activity); influenza A virus H5N1 [Du 2018]
- N369K (the mutant shows normal inhibition by zanamivir, peramivir, laninamivir and oseltamivir compared to the wild type enzyme); influenza A virus H1N1 [Lloren 2019]
- N386K (the mutant shows normal inhibition by zanamivir, peramivir, laninamivir and oseltamivir compared to the wild type enzyme); influenza A virus H1N1 [Lloren 2019]
- N88D (site-directed mutagenesis, the mutant shows highly reduced activity compared to the wild-type enzyme); Homo sapiens [Albohy 2010]
- P139S (the mutation is associated with reduced susceptibility to neuraminidase inhibitors); influenza B virus [Fujisaki 2013]
- P458T (the mutant with decreased activity exhibits highly reduced inhibition by zanamivir, peramivir, laninamivir and oseltamivir compared to the wild type enzyme); influenza A virus H1N1 [Lloren 2019]
- Q112A (the mutant shows nearly 4fold increased activity towards 4-methylumbelliferyl-alpha-D-N-acetylneuraminic acid compared to the wild type); Homo sapiens [Mozzi 2012]
- Q136K (the mutation confers mainly reduced to highly reduced inhibition by zanamivir, peramivir, and laninamivir, but remains susceptible to oseltamivir); influenza A virus H1N1 [Lloren 2019]
- Q136K (the neuraminidase mutation has no effect on oseltamivir susceptibility but causes approximately a 300fold and a 70fold reduction in zanamivir and peramivir susceptibility, respectively. The mutant strain displays greater viral fitness than the wild-type virus in MDCK cells but equivalent infectivity and transmissibility in a ferret model); influenza A virus [Hurt 2009]
- Q138R (the mutation is associated with reduced susceptibility to neuraminidase inhibitors); influenza B virus [Fujisaki 2013]
- Q270A (the mutant shows about 4fold increased activity towards 4-methylumbelliferyl-alpha-D-N-acetylneuraminic acid compared to the wild type); Homo sapiens [Mozzi 2012]
- Q270E (the mutant shows about wild type activity); Homo sapiens [Mozzi 2012]
- R114A (site-directed mutagenesis, the mutant shows reduced activity compared to the wild-type enzyme); Homo sapiens [Albohy 2010]
- R114Q (site-directed mutagenesis, the mutant shows reduced activity compared to the wild-type enzyme); Homo sapiens [Albohy 2010]
- R152K (the mutant exhibits reduced inhibition to oseltamivir (17.9fold in IC50 values) but shows wild type inhibition to zanamivir and peramivir); influenza A virus [Baek 2015]
- R152K (the mutant remains susceptible to peramivir, but confers reduced inhibition by zanamivir, oseltamivir, and laninamivir); influenza A virus H1N1 [Lloren 2019]
- R152K (the mutation leads to resistance against nfluenza virus neuraminidase inhibitors); influenza B virus [Mochalova 2010]
- R152K (the mutation mediates reduced inhibition by oseltamivir, zanamivir, peramivir and laninamivir (10-100fold increase of IC50 value compared to the wild type enzyme)); unidentified influenza virus [Tu 2018]
- R152K/H274Y (inactive); influenza A virus [Baek 2015]

References:
[Arora 1986] Arora, D.J.S.; Gabriel, L.F. Characterization of influenza virus neuraminidase with haemagglutinin activity and its comparison with that of viral neuraminidase (1986), Biochim. Biophys. Acta, 884, 73-83.
[Colman 1985] Colman, P.M.; Ward, C.W. Structure and diversity of influenza virus neuraminidase (1985), Curr. Top. Microbiol. Immunol., 114, 176-255.
[Verheuen 1987] Verheuen, F.W.; Palmeri, S.; Galjaard, H. Purification and partial characterization of lysosomal neuraminidase from human placenta (1987), Eur. J. Biochem., 162, 63-67.
[Wang 1977] Wang, P.; Schafer, D.; Hohm C.E.; Tanenbaum, S.W.; Flashner, M. Properties of Arthrobacter sialophilus neuraminidase (1977), Glycoconjugate Res., 2, 955-957.
[Wang 1978] Wang, P.; Tanenbaum, S.W.; Flashner, M. Purification and properties of Arthrobacter neurminidase (1978), Biochim. Biophys. Acta, 523, 170-180.
[Hiraiwa 1991] Hiraiwa, M.; Uda, Y.; Tsuji, S.; Miyatake, T.; Martin, B.M.; Tayama, M.; O. Brien, J.S.; Kishimoto, Y. Human placental sialidase complex: characterization of the 60 kda protein that cross-reacts with anti-saposin antibodies (1991), Biochem. Biophys. Res. Commun., 177, 1211-1216.
[Abrashev 2000] Abrashev, I.; Dulguerova, G. Neuraminidases (sialidases) from bacterial origin (2000), Exp. Pathol. Parasitol., 4, 35-40.
[Mizan 2000] Mizan, S.; Henk, A.; Stallings, A.; Maier, M.; Lee, M.D. Cloning and characterization of sialidases with 2-6' and 2-3' sialyl lactose specificity from Pasteurella multocida (2000), J. Bacteriol., 182, 6874-6883.
[Lukong 2001] Lukong, K.E.; Seyrantepe, V.; Landry, K.; Trudel, S.; Ahmad, A.; Gahl, W.A.; Lefrancois, S.; Morales, C.R.; Pshezhetsky, A.V. Intracellular distribution of lysosomal sialidase is controlled by the internalization signal in its cytoplasmic tail (2001), J. Biol. Chem., 276, 46172-46181.
[Ferreira 2004] Ferreira, L.; Munoz-Barroso, I.; Marcos, F.; Shnyrov, V.L.; Villar, E. Sialidase, receptor-binding and fusion-promotion activities of Newcastle disease virus haemagglutinin-neuraminidase glycoprotein: a mutational and kinetic study (2004), J. Gen. Virol., 85, 1981-1988.
[Wang 2001] Wang, Z.M.; Tong, L.L.; Grant, D.; Cihlar, T. Expression and characterization of soluble human parainfluenza virus type 1 hemagglutinin-neuraminidase glycoprotein (2001), J. Virol. Methods, 98, 53-61.
[Amaya 2004] Amaya, M.F.; Watts, A.G.; Damager, I.; Wehenkel, A.; Nguyen, T.; Buschiazzo, A.; Paris, G.; Frasch, A.C.; Withers, S.G.; Alzari, P.M. Structural insights into the catalytic mechanism of Trypanosoma cruzi trans-sialidase (2004), Structure, 12, 775-784.
[Nok 2003b] Nok, A.J.; Nzelibe, H.C.; Yako, S.K. Trypanosoma evansi sialidase: surface localization, properties and hydrolysis of ghost red blood cells and brain cells-implications in trypanosomiasis (2003), Z. Naturforsch. C, 58, 594-601.
[Buratai 2006] Buratai, L.B.; Nok, A.J.; Ibrahim, S.; Umar, I.A.; Esievo, K.A. Characterization of sialidase from bloodstream forms of Trypanosoma vivax (2006), Cell Biochem. Funct., 24, 71-77.
[Burnaugh 2008] Burnaugh, A.M.; Frantz, L.J.; King, S.J. Growth of Streptococcus pneumoniae on human glycoconjugates is dependent upon the sequential activity of bacterial exoglycosidases (2008), J. Bacteriol., 190, 221-230.
[Richard 2008] Richard, M.; Deleage, C.; Barthelemy, M.; Lin, Y.P.; Hay, A.; Lina, B.; Ferraris, O. Impact of influenza A virus neuraminidase mutations on the stability, activity, and sensibility of the neuraminidase to neuraminidase inhibitors (2008), J. Clin. Virol., 41, 20-24.
[Xu 2008] Xu, G.; Li, X.; Andrew, P.W.; Taylor, G.L. Structure of the catalytic domain of Streptococcus pneumoniae sialidase NanA (2008), Acta Crystallogr. Sect. F, 64, 772-775.
[Starcher 2008] Starcher, B.; dAzzo, A.; Keller, P.W.; Rao, G.K.; Nadarajah, D.; Hinek, A. Neuraminidase-1 is required for the normal assembly of elastic fibers (2008), Am. J. Physiol. Lung Cell Mol. Physiol., 295, L637-L647.
[Wu 2009] Wu, Z.L.; Ethen, C.; Hickey, G.E.; Jiang, W. Active 1918 pandemic flu viral neuraminidase has distinct N-glycan profile and is resistant to trypsin digestion (2009), Biochem. Biophys. Res. Commun., 379, 749-753.
[Damager 2008] Damager, I.; Buchini, S.; Amaya, M.F.; Buschiazzo, A.; Alzari, P.; Frasch, A.C.; Watts, A.; Withers, S.G. Kinetic and mechanistic analysis of Trypanosoma cruzi trans-sialidase reveals a classical ping-pong mechanism with acid/base catalysis (2008), Biochemistry, 47, 3507-3512.
[Yogalingam 2008] Yogalingam, G.; Bonten, E.J.; van de Vlekkert, D.; Hu, H.; Moshiach, S.; Connell, S.A.; dAzzo, A. Neuraminidase 1 is a negative regulator of lysosomal exocytosis (2008), Dev. Cell, 15, 74-86.
[Shtyrya 2009] Shtyrya, Y.; Mochalova, L.; Voznova, G.; Rudneva, I.; Shilov, A.; Kaverin, N.; Bovin, N. Adjustment of receptor-binding and neuraminidase substrate specificities in avian-human reassortant influenza viruses (2009), Glycoconj. J., 26, 99-109.
[Connaris 2009] Connaris, H.; Crocker, P.R.; Taylor, G.L. Enhancing the receptor affinity of the sialic acid-binding domain of Vibrio cholerae sialidase through multivalency (2009), J. Biol. Chem., 284, 7339-7351.
[Garcia-Sosa 2008] Garcia-Sosa, A.T.; Sild, S.; Maran, U. Design of multi-binding-site inhibitors, ligand efficiency, and consensus screening of avian influenza H5N1 wild-type neuraminidase and of the oseltamivir-resistant H274Y variant (2008), J. Chem. Inf. Model., 48, 2074-2080.
[Abed 2009] Abed, Y.; Baz, M.; Boivin, G. A novel neuraminidase deletion mutation conferring resistance to oseltamivir in clinical influenza A/H3N2 virus (2009), J. Infect. Dis., 199, 180-183.
[Yongkiettrakul 2009] Yongkiettrakul, S.; Boonyapakron, K.; Jongkaewwattana, A.; Wanitchang, A.; Leartsakulpanich, U.; Chitnumsub, P.; Eurwilaichitr, L.; Yuthavong, Y. Avian influenza A/H5N1 neuraminidase expressed in yeast with a functional head domain (2009), J. Virol. Methods, 156, 44-51.
[Alymova 2008] Alymova, I.V.; Taylor, G.; Mishin, V.P.; Watanabe, M.; Murti, K.G.; Boyd, K.; Chand, P.; Babu, Y.S.; Portner, A. Loss of the N-linked glycan at residue 173 of human parainfluenza virus type 1 hemagglutinin-neuraminidase exposes a second receptor-binding site (2008), J. Virol., 82, 8400-8410.
[Yano 2008] Yano, T.; Nobusawa, E.; Nagy, A.; Nakajima, S.; Nakajima, K. Effects of single-point amino acid substitutions on the structure and function neuraminidase proteins in influenza A virus (2008), Microbiol. Immunol., 52, 216-223.
[Collins 2008] Collins, P.J.; Haire, L.F.; Lin, Y.P.; Liu, J.; Russell, R.J.; Walker, P.A.; Skehel, J.J.; Martin, S.R.; Hay, A.J.; Gamblin, S.J. Crystal structures of oseltamivir-resistant influenza virus neuraminidase mutants (2008), Nature, 453, 1258-1261.
[Fontanella 2008] Fontanella, G.H.; De Vusser, K.; Laroy, W.; Daurelio, L.; Nocito, A.L.; Revelli, S.; Contreras, R. Immunization with an engineered mutant trans-sialidase highly protects mice from experimental Trypanosoma cruzi infection: a vaccine candidate (2008), Vaccine, 26, 2322-2334.
[Pavlova 2009] Pavlova, S.P.; Veits, J.; Keil, G.M.; Mettenleiter, T.C.; Fuchs, W. Protection of chickens against H5N1 highly pathogenic avian influenza virus infection by live vaccination with infectious laryngotracheitis virus recombinants expressing H5 hemagglutinin and N1 neuraminidase (2009), Vaccine, 27, 773-785.
[Hsiao 2009] Hsiao, Y.S.; Parker, D.; Ratner, A.J.; Prince, A.; Tong, L. Crystal structures of respiratory pathogen neuraminidases (2009), Biochem. Biophys. Res. Commun., 380, 467-471.
[Santos-Lopez 2009] Santos-Lopez, G.; Scior, T.; Borraz-Argueello, M.d.e.l..T.; Vallejo-Ruiz, V.; Herrera-Camacho, I.; Tapia-Ramirez, J.; Reyes-Leyva, J. Structure-function analysis of two variants of mumps virus hemagglutinin-neuraminidase protein (2009), Braz. J. Infect. Dis., 13, 24-34.
[Mochalova 2010] Mochalova, L.; Bright, R.; Xu, X.; Korchagina, E.; Chinarev, A.; Bovin, N.; Klimov, A. Shift in oligosaccharide specificities of hemagglutinin and neuraminidase of influenza B viruses resistant to neuraminidase inhibitors (2010), Glycoconj. J., 27, 321-327.
[Kim 2010] Kim, S.; Oh, D.B.; Kwon, O.; Kang, H.A. Identification and functional characterization of the NanH extracellular sialidase from Corynebacterium diphtheriae (2010), J. Biochem., 147, 523-533.
[Morley 2009] Morley, T.J.; Willis, L.M.; Whitfield, C.; Wakarchuk, W.W.; Withers, S.G. A new sialidase mechanism: bacteriophage K1F endo-sialidase is an inverting glycosidase (2009), J. Biol. Chem., 284, 17404-17410.
[Baz 2010] Baz, M.; Abed, Y.; Simon, P.; Hamelin, M.E.; Boivin, G. Effect of the neuraminidase mutation H274Y conferring resistance to oseltamivir on the replicative capacity and virulence of old and recent human influenza A(H1N1) viruses (2010), J. Infect. Dis., 201, 740-745.
[Hurt 2009] Hurt, A.C.; Holien, J.K.; Parker, M.; Kelso, A.; Barr, I.G. Zanamivir-resistant influenza viruses with a novel neuraminidase mutation (2009), J. Virol., 83, 10366-10373.
[Hu 2010] Hu, S.; Wang, T.; Liu, Y.; Meng, C.; Wang, X.; Wu, Y.; Liu, X. Identification of a variable epitope on the Newcastle disease virus hemagglutinin-neuraminidase protein (2010), Vet. Microbiol., 140, 92-97.
[Kim 2011] Kim, S.; Oh, D.B.; Kang, H.A.; Kwon, O. Features and applications of bacterial sialidases (2011), Appl. Microbiol. Biotechnol., 91, 1-15.
[Albohy 2010] Albohy, A.; Li, M.D.; Zheng, R.B.; Zou, C.; Cairo, C.W. Insight into substrate recognition and catalysis by the human neuraminidase 3 (NEU3) through molecular modeling and site-directed mutagenesis (2010), Glycobiology, 20, 1127-1138.
[Warwas 2010] Warwas, M.L.; Yeung, J.H.; Indurugalla, D.; Mooers, A.O.; Bennet, A.J.; Moore, M.M. Cloning and characterization of a sialidase from the filamentous fungus, Aspergillus fumigatus (2010), Glycoconj. J., 27, 533-548.
[Estevez 2011] Estevez, C.; King, D.J.; Luo, M.; Yu, Q. A single amino acid substitution in the haemagglutinin-neuraminidase protein of Newcastle disease virus results in increased fusion promotion and decreased neuraminidase activities without changes in virus pathotype (2011), J. Gen. Virol., 92, 544-551.
[Tsurudome 2011] Tsurudome, M.; Ito, M.; Nishio, M.; Nakahashi, M.; Kawano, M.; Komada, H.; Nosaka, T.; Ito, Y. Identification of domains on the fusion (F) protein trimer that influence the hemagglutinin-neuraminidase specificity of the of protein in mediating cell-cell fusion (2011), J. Virol., 85, 3153-3161.
[Li 2011a] Li, Y.; Cao, H.; Yu, H.; Chen, Y.; Lau, K.; Qu, J.; Thon, V.; Sugiarto, G.; Chen, X. Identifying selective inhibitors against the human cytosolic sialidase NEU2 by substrate specificity studies (2011), Mol. Biosyst., 7, 1060-1072.
[Wu 2010] Wu, J.; Zhang, F.; Wang, M.; Xu, C.; Song, J.; Zhou, J.; Lin, X.; Zhang, Y.; Wu, X.; Tan, W.; Lu, J.; Zhao, H.; Gao, J.; Zhao, P.; Lu, J.; Wang, Y. Characterization of neuraminidases from the highly pathogenic avian H5N1 and 2009 pandemic H1N1 influenza A viruses (2010), PLoS ONE, 5, e15825.
[Yeung 2013] Yeung, J.H.; Telford, J.C.; Shidmoossavee, F.S.; Bennet, A.J.; Taylor, G.L.; Moore, M.M. Kinetic and structural evaluation of selected active site mutants of the Aspergillus fumigatus KDNase (sialidase) (2013), Biochemistry, 52, 9177-9186.
[Fujisaki 2013] Fujisaki, S.; Imai, M.; Takashita, E.; Taniwaki, T.; Xu, H.; Kishida, N.; Yokoyama, M.; Sato, H.; Tashiro, M.; Odagiri, T. Mutations at the monomer-monomer interface away from the active site of influenza B virus neuraminidase reduces susceptibility to neuraminidase inhibitor drugs (2013), J. Infect. Chemother., 19, 891-895.
[Baek 2015] Baek, Y.H.; Song, M.S.; Lee, E.Y.; Kim, Y.I.; Kim, E.H.; Park, S.J.; Park, K.J.; Kwon, H.I.; Pascua, P.N.; Lim, G.J.; Kim, S.; Yoon, S.W.; Kim, M.H.; Webby, R.J.; Choi, Y.K. Profiling and characterization of potentially multidrug-resistant influenza neuraminidase 1 (N1) strains against neuraminidase inhibitors (2015), J. Virol., 89, 287-299.
[Bonardi 2014a] Bonardi, D.; Ravasio, V.; Borsani, G.; dAzzo, A.; Bresciani, R.; Monti, E.; Giacopuzzi, E. In silico identification of new putative pathogenic variants in the NEU1 sialidase gene affecting enzyme function and subcellular localization (2014), PLoS ONE, 9, e104229.
[Mozzi 2012] Mozzi, A.; Mazzacuva, P.; Zampella, G.; Forcella, M.E.; Fusi, P.A.; Monti, E. Molecular insight into substrate recognition by human cytosolic sialidase NEU2 (2012), Proteins, 80, 1123-1132.
[Tu 2018] Tu, V.; Abed, Y.; Fage, C.; Baz, M.; Boivin, G. Impact of R152K and R368K neuraminidase catalytic substitutions on in vitro properties and virulence of recombinant A(H1N1)pdm09 viruses (2018), Antiviral Res., 154, 110-115 .
[Du 2018] Du, W.; Dai, M.; Li, Z.; Boons, G.J.; Peeters, B.; van Kuppeveld, F.J.M.; de Vries, E.; de Haan, C.A.M. Substrate binding by the second sialic acid-binding site of influenza A virus N1 neuraminidase contributes to enzymatic activity (2018), J. Virol., 92, e01243-18.
[Lloren 2019] Lloren, K.K.S.; Kwon, J.J.; Choi, W.S.; Jeong, J.H.; Ahn, S.J.; Choi, Y.K.; Baek, Y.H.; Song, M.S. In vitro and in vivo characterization of novel neuraminidase substitutions in influenza A(H1N1)pdm09 virus identified using laninamivir-mediated in vitro selection (2019), J. Virol., 93, e01825-18.
[Prevato 2015] Prevato, M.; Ferlenghi, I.; Bonci, A.; Uematsu, Y.; Anselmi, G.; Giusti, F.; Bertholet, S.; Legay, F.; Telford, J.L.; Settembre, E.C.; Maione, D.; Cozzi, R. Expression and characterization of recombinant, tetrameric and enzymatically active influenza neuraminidase for the setup of an enzyme-linked lectin-based assay (2015), PLoS ONE, 10, e0135474 .
[Cuevas-Romero 2016] Cuevas-Romero, J.S.; Rivera-Benitez, J.F.; Hernandez-Baumgarten, E.; Hernandez-Jauregui, P.; Vega, M.; Blomstroem, A.L.; Berg, M.; Baule, C. Cloning, expression and characterization of potential immunogenic recombinant hemagglutinin-neuraminidase protein of Porcine rubulavirus (2016), Protein Expr. Purif., 128, 1-7 .
[Pokorna 2018] Pokorna, J.; Pachl, P.; Karlukova, E.; Hejdanek, J.; Rezacova, P.; Machara, A.; Hudlicky, J.; Konvalinka, J.; Kozisek, M. Kinetic, Thermodynamic, and structural analysis of drug resistance mutations in neuraminidase from the 2009 pandemic Influenza virus (2018), Viruses, 10, E339 .